Relations of Homo sapiens HAGHL in Comparative Toxicogenomics Database, through Pathway Commons

HAGHL is affected by 1-Hydroxypyrene [PMID 21854004]; Arsenic [PMID 25304211]; Resveratrol [PMID 23557933]; cisplatin [PMID 27392435]; paracetamol [PMID 22230336, 33387578]; prothioconazole [PMID 35048155]; sunitinib [PMID 31533062]; valproic acid [PMID 25979313, 29154799].